Biosynthesis of thaxtomin A in Streptomyces turgidiscabies Car8

Organism: Streptomyces turgidiscabies Car8 (NCBI taxon 698760)
Biosynthetic class: NRPS, Type I
Locus: AY707081.1, positions 12536-33158
Annotation: completeness unknown, quality questionable.

Compounds
- thaxtomin A: C22H22N4O6, 438.1539 Da; SMILES [H][C@@]1(CC2=CNC3=CC=CC(=C23)N(=O)=O)N(C)C(=O)[C@](O)(CC2=CC=CC(O)=C2)N(C)C1=O; bioactivity: herbicidal, phytotoxic; database ids npatlas:NPA09094

Genes, in cluster order
- nos (stPAI021, AAW49313.1; 400 aa, - strand): nitric oxide synthase
- stPAI022 (AAW49314.1; 406 aa, - strand): putative cytochrome P450. predicted role: biosynthetic, additional; domains p450
- stPAI023 (78 aa, + strand)
- stPAI024 (AAW49315.1; 254 aa, + strand): putative transposase
- stPAI025 (73 aa, - strand)
- stPAI026 (AAW49316.1; 407 aa, + strand): putative transposase
- stPAI027 (AAW49317.1; 212 aa, - strand): putative araC family regulatory protein
- pseudo21222_22427 (61 aa, + strand)
- txtA (stPAI029, AAW49318.1; 1452 aa, + strand): thaxtomin synthetase A. predicted role: biosynthetic; domain order AMP-binding - nMT - PCP - Condensation_LCL
- txtB (stPAI030, AAW49319.1; 1505 aa, + strand): thaxtomin synthetase B. predicted role: biosynthetic; domain order AMP-binding - nMT - PCP - Condensation_LCL
- txtC (stPAI031, AAW49320.1; 395 aa, + strand): cytochrome P450. predicted role: biosynthetic, additional; domains p450

References: PMID 22941045